MNXR185194: aryldialkylphosphatase

Reaction: H(+) (MNXM1) + Dialkyl-phosphates (MNXM731407) + a phenol (MNXM96902) = Aryl-Dialkyl-Phosphate (MNXM739566) + H2O (WATER)
Mass and charge balanced.
EC numbers: 3.1.8.1 (aryldialkylphosphatase)

The same reaction in each source database:
- ModelSEED rxn43502: H2O + Aryl-Dialkyl-Phosphate = H+ + Dialkyl-phosphates + Phenols
